CEP63: innate immunity interactions
Curated in InnateDB. Organism: Homo sapiens.

- ALOX5 interacts with CEP63 (physical association). two hybrid, PMID 25416956